# ATF4
Organism: Homo sapiens
Identifier: P18848
Protein name: Cyclic AMP-dependent transcription factor ATF-4

Regulation collected from pathway and interaction resources:
TRIB3 (Tribbles homolog 3) acts on ATF4 [HINT, HPRD, HuRI, InnateDB, IntAct, Lit-BM-17, PhosphoPoint, SPIKE; PMID 12743605, 18276110, 18408768, 25910212, 25416956, 20211142, 32296183, 17145710]
RPS6KA3 (Ribosomal protein S6 kinase alpha-3) activates ATF4 [PhosphoPoint, PhosphoSite, REACH, RLIMS-P, SIGNOR, Sparser, Wang, iPTMnet, phosphoELM; PMID 15109498, 22052162, 23975372, 27321283]
CREBZF (CREB/ATF bZIP transcription factor) activates ATF4 [DOMINO, HINT, IntAct, Lit-BM-17, SPIKE, Wang; PMID 16343488, 20102225, 23661758]
EP300 (Histone acetyltransferase p300) acts on ATF4 [HINT, iPTMnet; PMID 10350644, 14630807, 16219772]
EIF2AK3 (Eukaryotic translation initiation factor 2-alpha kinase 3) activates ATF4 [SPIKE; PMID 15550948, 19029953]
BTRC+CUL1+SKP1 complex inhibits ATF4 [SIGNOR; PMID 11238952]
CSNK2A1 (Casein kinase II subunit alpha) inhibits ATF4 [PhosphoSite, SIGNOR; PMID 23123191]
CSNK2B (Casein kinase II subunit beta) inhibits ATF4 [PhosphoSite, SIGNOR; PMID 23123191]
DAPK3 (Death-associated protein kinase 3) acts on ATF4 [HPRD, PhosphoPoint; PMID 9488481]
EIF2A (Eukaryotic translation initiation factor 2A) activates ATF4 [KEGG, SPIKE; PMID 18471544]
NCOA3 (Nuclear receptor coactivator 3) activates ATF4 [SIGNOR; PMID 31066068]
RET (Proto-oncogene tyrosine-protein kinase receptor Ret) inhibits ATF4 [PhosphoSite, SIGNOR, iPTMnet; PMID 25795775]
RPS6KA2 (Ribosomal protein S6 kinase alpha-2) activates ATF4 [Wang, phosphoELM; PMID 15109498]
Signalling regulators without a cited paper, each activates ATF4: CAMK1, CAMK1D, CAMK1G, CAMK2A, CAMK2B, CAMK2D, CAMK2G, CAMK4, MAPK1, MAPK11, MAPK12, MAPK13, MAPK3, PRKACA+PRKACB+PRKACG [KEGG-MEDICUS]; EIF2S1, MAPK14 [KEGG, KEGG-MEDICUS]; FGF13, MKNK1, PRKACB, PRKACG, PRKX, RPS6KA1 [Wang]; MAPKAPK2, MAPKAPK3, MKNK2, PRKACA, RPS6KA6 [KEGG, Wang]; RPS6KA4, RPS6KA5 [KEGG, KEGG-MEDICUS, Wang]
Signalling regulators without a cited paper, each inhibits ATF4: GSK3B [Wang]
DDIT3 (DNA damage-inducible transcript 3 protein) induces transcription of ATF4 [ExTRI, KEGG; PMID 15775988, 18396163, 18940792, 24308964]
DDIT3 (DDIT3 upstream open reading frame protein) induces transcription of ATF4 [ExTRI, KEGG; PMID 15775988, 18396163, 18940792, 24308964]
NFE2L2 (Nuclear factor erythroid 2-related factor 2) induces transcription of ATF4 [ExTRI, Pavlidis2021; PMID 20185790, 21087962, 23618921]
MYC (Myc proto-oncogene protein) induces transcription of ATF4 [DoRothEA-A, ENCODE-proximal, ExTRI, HTRI, HTRIdb, NTNU.Curated, RegNetwork, TRED, DoRothEA confidence A; PMID 12695333, 23612979]
TRIB3 (Tribbles homolog 3) represses transcription of ATF4 [TRRUST; PMID 15781252, 17707795]
AR (Androgen receptor) regulates transcription of ATF4 [HTRIdb; PMID 20610535]
CLOCK (Circadian locomoter output cycles protein kaput) induces transcription of ATF4 [Pavlidis2021; PMID 17297441]
CREB1 (Cyclic AMP-responsive element-binding protein 1) induces transcription of ATF4 [ExTRI, NTNU.Curated; PMID 15888447]
EIF2S1 (Eukaryotic translation initiation factor 2 subunit 1) represses transcription of ATF4 [SIGNOR; PMID 27629041]
HDAC4 (Histone deacetylase 4) induces transcription of ATF4 [TRRUST; PMID 24308964]
IRF7 (Interferon regulatory factor 7) induces transcription of ATF4 [TRRUST, DoRothEA confidence D; PMID 21148039]
NUPR1 (Nuclear protein 1) induces transcription of ATF4 [SIGNOR; PMID 19946894]
hsa-miR-124-3p targets the mRNA of ATF4 [miRTarBase; PMID 33161580]
hsa-miR-214 targets the mRNA of ATF4 [miRTarBase; PMID 23223004]
Phosphorylation at Thr107 by RET [PhosphoSite, SIGNOR; PMID 25795775]
Phosphorylation at Thr114 by RET [PhosphoSite, SIGNOR; PMID 25795775]
Phosphorylation at Thr115 by RET [PhosphoSite, SIGNOR; PMID 25795775]
Phosphorylation at Thr119 by RET [PhosphoSite, SIGNOR; PMID 25795775]
Phosphorylation at Ser215 by CSNK2B [PhosphoSite, SIGNOR; PMID 23123191]; CSNK2A1 [PhosphoSite, SIGNOR; PMID 23123191]
Phosphorylation at Ser245 by RPS6KA3 [KEA, PhosphoSite, REACH, RLIMS-P, SIGNOR, Sparser, phosphoELM; PMID 15109498, 27321283]; RPS6KA2 [phosphoELM; PMID 15109498]
Binding partners, no direction known: ATF3 [BioGRID, DIP, HINT, IntAct, Lit-BM-17, SPIKE; PMID 19164757, 20102225, 23661758, 16189514]; ATF4 [IntAct, Lit-BM-17; PMID 16343488, 23661758]; BATF [IntAct, SPIKE; PMID 20102225, 23661758, 16189514]; BCL2 [KEGG]; BFSP2 [HINT, HuRI, InnateDB, IntAct; PMID 25910212, 25416956, 29892012, 31515488, 32296183]; BTRC [BioGRID, HINT, HuRI, InnateDB, IntAct, LMPID, Lit-BM-17; PMID 18052253, 11238952, 19053519, 26871637, 25416956, 21988832, 29892012, 31515488, 32296183, 16219772, 26091241]; CCDC106 [HPRD, HuRI, InnateDB, IntAct; PMID 16169070, 25416956, 29892012, 31515488, 32296183]; CEBPG [HINT, HPRD, HuRI, InnateDB, IntAct, SPIKE; PMID 1371974, 20102225, 25416956, 20211142, 23661758, 32296183, 16189514]; CEBPZ [KEGG]; DISC1 [HINT, HPRD, SPIKE; PMID 12812986, 14623284, 17145710]; EGLN3 [HINT, Lit-BM-17; PMID 17684156, 21951999]; FOS [DIP, HINT, IntAct, Lit-BM-17, SPIKE; PMID 1827203, 20102225, 23661758, 25241761, 16189514]; FOSL1 [DIP, Lit-BM-17, SPIKE; PMID 1827203, 23661758]; GABBR2 [HPRD, SPIKE; PMID 11087824, 16189514]; GCC1 [HuRI, InnateDB, IntAct; PMID 25416956, 32296183]; GOLGA1 [HuRI, InnateDB, IntAct; PMID 25416956, 32296183]; GPS2 [HPRD, HuRI, InnateDB, IntAct, SPIKE; PMID 16189514, 25416956, 29892012, 32296183]; GTF2F2 [HPRD, SPIKE; PMID 9295363, 16189514]; JUN [DIP, HINT, HPRD, IntAct, Lit-BM-17, SPIKE; PMID 1827203, 20936779, 23661758, 25241761]; LDOC1 [HPRD, InnateDB, IntAct, SPIKE; PMID 16189514, 25416956, 29892012, 31515488]; NDC80 [HuRI, InnateDB, IntAct; PMID 25416956, 29892012, 31515488, 32296183]; NFE2L1 [HPRD, SPIKE; PMID 11025215, 16189514]; NFE2L2 [HPRD, IntAct, SPIKE; PMID 11274184, 23661758, 26700459, 32911434, 16189514]; POLR2C [HPRD, IntAct, Lit-BM-17, SPIKE; PMID 12860379, 16189514]; PPARGC1B [KEGG]; PTCD3 [HPRD, SPIKE; PMID 16189514, 17145710]; SNAP29 [HINT, Lit-BM-17; PMID 26359495, 21988832]; TREX2 [HPRD, SPIKE; PMID 16189514]; TTR [HPRD, IntAct, SPIKE; PMID 16189514, 29892012, 31515488]; UCP1 [KEGG]
Binding partners, no direction known: ZNF516 [KEGG]

Intercellular roles and location: intracellular, plasma membrane
SIGNOR pathways: Aspartate and asparagine metabolism; COVID-19 Causal Network; SARS-CoV ER STRESS